Organism: Paramagnetospirillum magneticum (strain ATCC 700264 / AMB-1) (Magnetospirillum magneticum)

Sub-pathway: ADP-L-glycero-beta-D-manno-heptose from D-glycero-beta-D-manno-heptose 7-phosphate
Step 1 of 4: Bifunctional protein HldE, gene hldE (amb0778), UniProt Q2W993, EC 2.7.1.167, 2.7.7.70
  D-glycero-beta-D-manno-heptose 7-phosphate + ATP = D-glycero-beta-D-manno-heptose 1,7-bisphosphate + ADP + H(+) [RHEA:27473]
  D-glycero-beta-D-manno-heptose 1-phosphate + ATP + H(+) = ADP-D-glycero-beta-D-manno-heptose + diphosphate [RHEA:27465]
  Evidence for the pathway: by sequence model
Step 3 of 4: Bifunctional protein HldE, gene hldE (amb0778), UniProt Q2W993, EC 2.7.1.167, 2.7.7.70
  D-glycero-beta-D-manno-heptose 7-phosphate + ATP = D-glycero-beta-D-manno-heptose 1,7-bisphosphate + ADP + H(+) [RHEA:27473]
  D-glycero-beta-D-manno-heptose 1-phosphate + ATP + H(+) = ADP-D-glycero-beta-D-manno-heptose + diphosphate [RHEA:27465]
  Evidence for the pathway: by sequence model

Pathway: ADP-L-glycero-beta-D-manno-heptose biosynthesis (nucleotide-sugar biosynthesis) in Paramagnetospirillum magneticum (strain ATCC 700264 / AMB-1) (Magnetospirillum magneticum).
